Organism: Homo sapiens

Regulation collected from pathway and interaction resources:
1. PCSK1 (Neuroendocrine convertase 1) activates [this gene product] [HPRD, HPRD-phos, SIGNOR; PMID 10931181, 11246872, 3053705, 8557106]
2. PCSK2 (Neuroendocrine convertase 2) activates [this gene product] [HPRD, HPRD-phos, SIGNOR; PMID 10931181, 11246872, 3053705, 8557106]
3. Signalling regulators without a cited paper, each inhibits [this gene product]: ANXA5 [Wang]
4. FOXA2 (Hepatocyte nuclear factor 3-beta) represses transcription of [this gene product] [ExTRI, GEREDB, NTNU.Curated; PMID 11875061, 15566941, 24627476]
5. HNF1A (Hepatocyte nuclear factor 1-alpha) induces transcription of [this gene product] [ExTRI, GEREDB, NTNU.Curated; PMID 14521933, 15566941]
6. KLF4 (Krueppel-like factor 4) induces transcription of [this gene product] [ExTRI, NTNU.Curated; PMID 12919939, 14675715]
7. CDX2 (Homeobox protein CDX-2) induces transcription of [this gene product] [ExTRI, NTNU.Curated; PMID 15774940]
8. FOXO1 (Forkhead box protein O1) represses transcription of [this gene product] [ExTRI, NTNU.Curated; PMID 21251764]
9. GATA4 (Transcription factor GATA-4) induces transcription of [this gene product] [TRRUST, DoRothEA confidence D; PMID 17290010]
10. NEUROD1 (Neurogenic differentiation factor 1) induces transcription of [this gene product] [ExTRI, KEGG; PMID 9230347]
11. PAX6 (Paired box protein Pax-6) induces transcription of [this gene product] [ExTRI, KEGG; PMID 9230347]
12. Cleavage at Arg33 by PCSK2 [HPRD, SIGNOR; PMID 10931181, 11246872, 3053705, 8557106]
13. Cleavage at Lys72 by PCSK1 [SIGNOR; PMID 10931181]
14. Cleavage at Arg73 by PCSK1 [HPRD; PMID 10931181, 11246872, 3053705, 8557106]
15. Binding partners, no direction known: [this gene product] [DIP, HINT, IntAct; PMID 17640888, 18408164, 19684598, 21130765, 24042052, 24561193, 26840340, 28045370, 32541895, 32541896, 32929282, 36567711, 38134875, 38368506]; IDE [DIP, HINT, IntAct; PMID 17051221, 19896952]; NKX2-2 [KEGG]

Intercellular roles and location: extracellular, intracellular, ligand, secreted

Target: IAPP
Identifier: P10997
Protein name: Islet amyloid polypeptide